1,4,5,8-naphthalenetetracarboxylic diimide
Homo sapiens, Comparative Toxicogenomics Database, MeSH C429685

1,4,5,8-naphthalenetetracarboxylic diimide analog results in decreased expression of protein:
- MAPK1, MAPK3 (PMID 19954251)

1,4,5,8-naphthalenetetracarboxylic diimide analog results in decreased phosphorylation of protein:
- MAPK1, MAPK3 (PMID 19954251)

1,4,5,8-naphthalenetetracarboxylic diimide analog results in increased cleavage of protein:
- CASP3 (PMID 19954251)

1,4,5,8-naphthalenetetracarboxylic diimide analog results in increased expression of protein:
- TP53 (PMID 19954251)
